Relations of Homo sapiens MIR4737 in Comparative Toxicogenomics Database, through Pathway Commons

MIR4737 is affected by bisphenol A [PMID 30903817]; cisplatin [PMID 27392435]; decabromodiphenyl ether [PMID 34166751].